# CDADC1
Organism: Homo sapiens
Identifier: Q9BWV3
Protein name: dCTP deaminase

Regulation collected from pathway and interaction resources:
E2F4 (Transcription factor E2F4) regulates transcription of CDADC1 [HTRIdb; PMID 17531812]

Intercellular roles and location: intracellular